Possible Homo sapiens genes, matched automatically to the figure's text: SAV1, MST1, MOB1A, LATS1, TEAD1, TEAD2, TEAD4, TEAD3

Caption: Schematic overview of the Hippo signaling pathway. (Left) When Hippo signaling is on, LATS1/2 phosphorylate YAP/TAZ, which leads to β-TrCP-mediated degradation of YAP/TAZ. Phosphorylation also promotes the retention of YAP/TAZ in the cytoplasm due to the interaction with 14-3-3. (Right) When Hippo signaling is inactivated, YAP/TAZ accumulate in the nucleus and interact with TEADs, resulting in the expression of YAP/TAZ target genes.
Paper: Targeting the Hippo Signaling Pathway for Tissue Regeneration and Cancer Therapy. Wen Chun Juan, et al. Genes (Basel). 2016 Sep;7(9):55. PMC5042386, F1
Pathway figure: Schematic overview of the Hippo signaling pathway
